# RALB (RAS like proto-oncogene B)

Organism: Homo sapiens
Source: PhosphoSitePlus regulatory sites

Modified sites with a known effect (2):
- K47 ubiquitylation: VEDYEPTkADSYRKK | domain Ras | function: molecular association, regulation | process: autophagy, induced; signaling pathway regulation | protein binding: Sec5 (induced); EXOC8 (disrupted) | note: promotes TBK1-IRF3 signaling | PMID 24056301
- S198 phosphorylation: KSSKNKKsFKERCCL | function: intracellular localization | process: carcinogenesis, altered; cell motility, altered; cytoskeletal reorganization; cell growth, altered | note: necessary for the development of experimental lung metastasis of human bladder cancer cells | PMID 20940393

Protein type: G protein; G protein, monomeric; G protein, monomeric, Ras
UniProt: P11234
